MNXR178254: RXN-5068.ce

Reaction: EG11489-MONOMER [side 1] = EG11489-MONOMER [side 2]
Mass and charge balanced. Transport between compartments.
Compounds:
- EG11489-MONOMER (MNXM511685; seedM:cpd29230)

The same reaction in each source database:
- ModelSEED rxn28303 (RXN-5068.ce): EG11489-MONOMER [inside] = EG11489-MONOMER [outside]
